Organism: Homo sapiens

Regulation collected from pathway and interaction resources:
- MAP1LC3A (Microtubule-associated protein 1 light chain 3 alpha) activates [this gene product] [BioGRID, ELM, HINT, HuRI, InnateDB, IntAct, Lit-BM-17, NRF2ome, SIGNOR, SPIKE; PMID 16286508, 20204693, 22714671, 23239879, 24998849, 25921531, 28740232, 31366950, 36036324, 888800001181, 31053714, 17580304, 19021777, 19250911, 20562859, 23459205, 26075355, 28322253, 29426817, 31625269, 31857589, 35044719, 37219487, 23022382, 19427866, 32296183, 33436498, 18653543, 20061800, 21045561, 21460636, 21628531, 22658522, 22963397, 23640897, 23989536, 24100292, 25686248, 25984893, 26268733, 26754771, 16169070]
- TBK1 (Serine/threonine-protein kinase TBK1) activates [this gene product] [BioGRID, HINT, KEGG, KEGG-MEDICUS, PhosphoSite, REACH, RLIMS-P, SIGNOR, Sparser, iPTMnet; PMID 25972374, 32835772, 34996837, 27035970, 31810986, 22921120, 24886973, 25505069, 27846364, 28655770, 29147513, 31444413, 32966780, 33084718, 34903812, 24818040, 25040165, 25723488, 27005665, 27156075, 27404485, 27545679, 28871090, 29251796, 29718959, 29930914, 29973599, 30223576, 30332964, 30939964, 31702465, 31744366, 32175328, 32272761, 33142830, 33691134, 34026282, 34226595]
- MAP1LC3B (Microtubule-associated protein 1 light chain 3 beta) activates [this gene product] [BioGRID, ELM, HINT, HPRD, HuRI, InnateDB, IntAct, Lit-BM-17, SIGNOR, SPIKE; PMID 22434781, 33302793, 31053714, 18083104, 19250911, 20010802, 20562859, 23878278, 24582747, 24668264, 25007327, 26413874, 26524528, 27158844, 27554286, 29426817, 30633346, 30853400, 31857374, 34084775, 37219487, 16169070, 17580304, 20452972, 23022382, 21900206, 25416956, 32296183, 33436498, 39009827, 23333919, 24023838, 28085563]
- GABARAPL2 (Gamma-aminobutyric acid receptor-associated protein-like 2) activates [this gene product] [ELM, HINT, HPRD, HuRI, InnateDB, IntAct, Lit-BM-17, NRF2ome, SIGNOR, SPIKE; PMID 31053714, 17353931, 17580304, 19250911, 20562859, 29426817, 37219487, 16189514, 23022382, 21900206, 25416956, 32296183, 33436498, 21460636, 24582747]
- PRKCZ (Protein kinase C zeta type) acts on [this gene product] [BioGRID, HINT, HPRD, InnateDB, PhosphoPoint, SPIKE, Wang; PMID 15143057, 20979579, 23023376, 32354117, 12813044, 12887891, 19850933, 25852190, 32707033, 33961781, 9566925, 10356400, 11755531, 15870274, 16189514]
- ULK1 (Serine/threonine-protein kinase ULK1) inhibits [this gene product] [HINT, REACH, RLIMS-P, SIGNOR, Sparser; PMID 17389358, 25040165, 25723488, 26101267, 26117325, 27187479, 27404485, 27846364, 29930914, 30332964, 30499183, 32272761, 32708719, 33397898]
- GABARAPL1 (Gamma-aminobutyric acid receptor-associated protein-like 1) activates [this gene product] [ELM, HINT, HPRD, HuRI, InnateDB, IntAct, Lit-BM-17, NRF2ome, SIGNOR, SPIKE; PMID 31053714, 17580304, 19250911, 20562859, 21617041, 37219487, 16189514, 23022382, 25416956, 32296183, 39009827, 21691068]
- NBR1 (Next to BRCA1 gene 1 protein) activates [this gene product] [BioGRID, HINT, HPRD, InnateDB, IntAct, Lit-BM-17, SIGNOR, SPIKE; PMID 29343546, 12813044, 15802564, 16861740, 19250911, 20562859, 20808283, 24879152, 21935636, 25007327]
- PRKCI (Protein kinase C iota type) acts on [this gene product] [HINT, HPRD, HuRI, InnateDB, IntAct, Lit-BM-17, PhosphoPoint, SPIKE, Wang; PMID 12813044, 14676191, 16861740, 20562859, 20808283, 26187466, 9566925, 32296183, 26043024, 16189514]
- CDK1 (Cyclin-dependent kinase 1) activates [this gene product] [HPRD, NetworKIN, PhosphoSite, REACH, RLIMS-P, SIGNOR, Sparser, iPTMnet, phosphoELM; PMID 17570479, 20974803, 26279575, 22424619, 23856904, 28963527, 29423120, 30332964]
- CSNK1A1 (Casein kinase I isoform alpha) activates [this gene product] [PhosphoSite, SIGNOR; PMID 28537904, 29233793, 31010806, 31586112, 34748402, 34774801, 34838592, 37723657]
- MTOR (Serine/threonine-protein kinase mTOR) acts on [this gene product] [BioGRID, REACH, Sparser; PMID 34819832, 24011591, 28903401, 29082113, 29930914, 30332964]
- LRRK2 (Leucine-rich repeat serine/threonine-protein kinase 2) acts on [this gene product] [IntAct, PhosphoSite, REACH, RLIMS-P, Sparser; PMID 29519959, 27631370, 32714591, 33805527]
- MAPK13 (Mitogen-activated protein kinase 13) acts on [this gene product] [PhosphoSite, Sparser, iPTMnet; PMID 27404485, 27768885, 32799865, 34930105]
- NEDD4 (E3 ubiquitin-protein ligase NEDD4) inhibits [this gene product] [BioGRID, HINT, SIGNOR; PMID 35452957, 31578285, 34833029, 28085563]
- NTRK1 (High affinity nerve growth factor receptor) acts on [this gene product] [BioGRID, HINT, HPRD, InnateDB, PhosphoPoint; PMID 11244088, 12471037, 17389358, 10747026]
- RIPK1 (Receptor-interacting serine/threonine-protein kinase 1) acts on [this gene product] [BioGRID, HINT, HPRD, InnateDB, PhosphoPoint, Wang; PMID 26416459, 10356400, 19850933, 32707033]
- SNCA (Alpha-synuclein) acts on [this gene product] [BioGRID, HPRD, REACH; PMID 31230104, 31447645, 11447312, 27846364]
- IKBKB (Inhibitor of nuclear factor kappa-B kinase subunit beta) activates [this gene product] [HINT, InnateDB, Wang; PMID 19959994, 29474632, 10356400]
- MAP2K5 (Dual specificity mitogen-activated protein kinase kinase 5) acts on [this gene product] [HINT, HPRD, HuRI, IntAct, PhosphoPoint; PMID 12813044, 19903815, 32296183]
- PRKCD (Protein kinase C delta type) acts on [this gene product] [PhosphoSite, REACH, Sparser; PMID 28846113, 30332964, 33875681]
- PRKN (E3 ubiquitin-protein ligase parkin) inhibits [this gene product] [BioGRID, SIGNOR; PMID 24906799, 26364802, 26746706]
- SESN2 (Sestrin-2) acts on [this gene product] [ARN, BioGRID, HINT, IntAct, REACH, Sparser; PMID 23274085, 25040165, 27404485]
- WDFY3 (WD repeat and FYVE domain-containing protein 3) activates [this gene product] [BioGRID, HINT, InnateDB, IntAct, SPIKE; PMID 20971078, 20168092, 20417604]
- CDK2 (Cyclin-dependent kinase 2) acts on [this gene product] [BioGRID, NetworKIN; PMID 36007335, 17570479]
- IRAK1 (Interleukin-1 receptor-associated kinase 1) acts on [this gene product] [HPRD, InnateDB, NetPath, PhosphoPoint, Wang; PMID 12034707, 10747026]
- LCK (Tyrosine-protein kinase Lck) acts on [this gene product] [HPRD, InnateDB, PhosphoPoint, SPIKE; PMID 8650207, 16189514]
- MAP3K3 (Mitogen-activated protein kinase kinase kinase 3) activates [this gene product] [REACH, SIGNOR, Sparser; PMID 26279575, 32708719]
- NFE2L2 (Nuclear factor erythroid 2-related factor 2) acts on [this gene product] [ARN, REACH; PMID 20452972, 33875681]
- NTRK3 (NT-3 growth factor receptor) acts on [this gene product] [HPRD, PhosphoPoint, SPIKE; PMID 12471037, 16189514]
- TFEB (Transcription factor EB) acts on [this gene product] [ARN, REACH; PMID 21617040, 31586112]
- TRIM21 (E3 ubiquitin-protein ligase TRIM21) inhibits [this gene product] [HINT, SIGNOR; PMID 26347139, 26942676]
- TTN (Titin) acts on [this gene product] [BioGRID, HINT, PhosphoPoint; PMID 34402565, 15802564]
- ACVR1 (Activin receptor type-1) acts on [this gene product] [InnateDB, PhosphoPoint; PMID 15761153]
- BMPR1B (Bone morphogenetic protein receptor type-1B) acts on [this gene product] [HPRD, InnateDB, PhosphoPoint; PMID 15761153]
- BNIP1 (Vesicle transport protein SEC20) activates [this gene product] [SIGNOR; PMID 21931693]
- CCNB1+CDK1 complex activates [this gene product] [SIGNOR; PMID 20974803]
- CUL1+RBX1+SKP1 complex inhibits [this gene product] [SIGNOR; PMID 25721664]
- EGFR (Epidermal growth factor receptor) inhibits [this gene product] [PhosphoSite, SIGNOR; PMID 31931029]
- FBXO3 (F-box only protein 3) inhibits [this gene product] [SIGNOR; PMID 25721664]
- MELK (Maternal embryonic leucine zipper kinase) activates [this gene product] [SIGNOR; PMID 29212029]
- NTRK2 (BDNF/NT-3 growth factors receptor) acts on [this gene product] [HPRD, PhosphoPoint; PMID 12471037]
- PEX5 (Peroxisomal targeting signal 1 receptor) activates [this gene product] [SIGNOR; PMID 26344566]
- PRKAA1 (5'-AMP-activated protein kinase catalytic subunit alpha-1) acts on [this gene product] [PhosphoSite, Sparser; PMID 27998394]
- RNF26 (E3 ubiquitin-protein ligase RNF26) activates [this gene product] [SIGNOR; PMID 27368102]
- TGFBR1 (TGF-beta receptor type-1) acts on [this gene product] [HPRD, InnateDB, PhosphoPoint; PMID 15761153]
- USP15 (Ubiquitin carboxyl-terminal hydrolase 15) inhibits [this gene product] [SIGNOR; PMID 27368102]
- Signalling regulators without a cited paper, each inhibits [this gene product]: ATM, ATR, ETV6, SFRP1, SLC33A1, TRIM29 [KEGG]
- Signalling regulators without a cited paper, each activates [this gene product]: MYO3A [PhosphoNetworks, Wang]; RAB39B [KEGG]; SPDEF [Wang]
- NFE2L2 (Nuclear factor erythroid 2-related factor 2) induces transcription of [this gene product] [ExTRI, GEREDB, HOCOMOCO, IntAct, JASPAR, KEGG, NTNU.Curated, DoRothEA confidence A; PMID 17189831, 19762340, 20452972, 23382044, 24416372]
- SP1 (Transcription factor Sp1) induces transcription of [this gene product] [ExTRI, ReMap, TRRUST, DoRothEA confidence B; PMID 12736330, 17012241, 9762895]
- AR (Androgen receptor) regulates transcription of [this gene product] [HTRIdb; PMID 20610535]
- CREB1 (Cyclic AMP-responsive element-binding protein 1) induces transcription of [this gene product] [ReMap, TFactS, DoRothEA confidence D; PMID 14973073]
- CTNNB1 (Catenin beta-1) represses transcription of [this gene product] [Pavlidis2021; PMID 23736261]
- ETS1 (Protein C-ets-1) induces transcription of [this gene product] [ReMap, TRRUST, DoRothEA confidence B; PMID 9762895]
- MYC (Myc proto-oncogene protein) induces transcription of [this gene product] [DoRothEA-A, HTRI, HTRIdb, ReMap, RegNetwork, TRED, DoRothEA confidence A; PMID 12695333]
- NFKB1 complex induces transcription of [this gene product] [ExTRI, TRRUST; PMID 9762895]
- NFKB1 (Nuclear factor NF-kappa-B p105 subunit) induces transcription of [this gene product] [ARACNe-GTEx, ReMap, TRRUST, DoRothEA confidence B; PMID 9762895]
- NFKB1+NFKB2 complex induces transcription of [this gene product] [ExTRI, TRRUST; PMID 9762895]
- NFKB1+REL complex induces transcription of [this gene product] [ExTRI, TRRUST; PMID 9762895]
- NFKB1+RELA complex induces transcription of [this gene product] [ExTRI, TRRUST; PMID 9762895]
- NFKB1+RELB complex induces transcription of [this gene product] [ExTRI, TRRUST; PMID 9762895]
- NFKB2 complex induces transcription of [this gene product] [ExTRI, TRRUST; PMID 9762895]
- NFKB2+REL complex induces transcription of [this gene product] [ExTRI, TRRUST; PMID 9762895]
- NFKB2+RELA complex induces transcription of [this gene product] [ExTRI, TRRUST; PMID 9762895]
- NFKB2+RELB complex induces transcription of [this gene product] [ExTRI, TRRUST; PMID 9762895]
- REL complex induces transcription of [this gene product] [ExTRI, TRRUST; PMID 9762895]
- RELA complex induces transcription of [this gene product] [ExTRI, TRRUST; PMID 9762895]
- RELA+RELB complex induces transcription of [this gene product] [ExTRI, TRRUST; PMID 9762895]
- RELB complex induces transcription of [this gene product] [ExTRI, TRRUST; PMID 9762895]
- REL+RELA complex induces transcription of [this gene product] [ExTRI, TRRUST; PMID 9762895]
- REL+RELB complex induces transcription of [this gene product] [ExTRI, TRRUST; PMID 9762895]
- SPDEF (SAM pointed domain-containing Ets transcription factor) induces transcription of [this gene product] [ExTRI, TRRUST, DoRothEA confidence D; PMID 12700667]
- TCF7L2 (Transcription factor 7-like 2) represses transcription of [this gene product] [Pavlidis2021; PMID 23736261]
- hsa-miR-20a-3p targets the mRNA of [this gene product] [miRDeathDB, ncRDeathDB; PMID 21628417, 22441107, 25485521, 25617127]
- hsa-miR-17-5p targets the mRNA of [this gene product] [miRDeathDB, ncRDeathDB; PMID 21628417, 22441107, 25617127]
- hsa-miR-20;hsa-miR-20a targets the mRNA of [this gene product] [miRDeathDB, ncRDeathDB; PMID 21628417, 25485521, 25617127]
- hsa-miR-106b targets the mRNA of [this gene product] [miRDeathDB, ncRDeathDB; PMID 21628417, 22441107]
- hsa-miR-106b-3p targets the mRNA of [this gene product] [miRDeathDB, ncRDeathDB; PMID 21628417, 22441107]
- hsa-miR-17-3p;hsa-miR-17* targets the mRNA of [this gene product] [ncRDeathDB; PMID 22441107, 25617127]
- hsa-miR-20b* targets the mRNA of [this gene product] [miRDeathDB, ncRDeathDB; PMID 21628417, 22441107]
- hsa-miR-93 targets the mRNA of [this gene product] [miRDeathDB, ncRDeathDB; PMID 21628417, 22441107]
- hsa-miR-93-3p targets the mRNA of [this gene product] [miRDeathDB, ncRDeathDB; PMID 21628417, 22441107]
- hsa-miR-106a targets the mRNA of [this gene product] [miRDeathDB; PMID 21628417]
- hsa-miR-106a-3p targets the mRNA of [this gene product] [miRDeathDB; PMID 21628417]
- hsa-miR-19b-3p targets the mRNA of [this gene product] [ncRDeathDB; PMID 25617127]
- hsa-miR-20b-5p targets the mRNA of [this gene product] [miRDeathDB; PMID 21628417]
- hsa-miR-335 targets the mRNA of [this gene product] [ncRDeathDB; PMID 22135297]
- hsa-miR-335* targets the mRNA of [this gene product] [ncRDeathDB; PMID 22135297]
- hsa-miR-372-3p targets the mRNA of [this gene product] [ncRDeathDB; PMID 24991827]
- hsa-miR-372-5p targets the mRNA of [this gene product] [ncRDeathDB; PMID 24991827]
- hsa-miR-423 targets the mRNA of [this gene product] [ncRDeathDB; PMID 23622248]
- hsa-miR-423-5p targets the mRNA of [this gene product] [ncRDeathDB; PMID 23622248]
- hsa-miR-484 targets the mRNA of [this gene product] [ncRDeathDB; PMID 23622248]
- hsa-miR-877 targets the mRNA of [this gene product] [ncRDeathDB; PMID 23622248]
- hsa-miR-877* targets the mRNA of [this gene product] [ncRDeathDB; PMID 23622248]
- Ubiquitination at Lys13 by PRKN [SIGNOR; PMID 26746706]
- Phosphorylation at Thr138 by LRRK2 [PhosphoSite, REACH, RLIMS-P, Sparser; PMID 29519959, 32714591, 33805527]
- Phosphorylation at Thr269 by CDK1 [HPRD, KEA, PhosphoSite, REACH, RLIMS-P, SIGNOR, Sparser, phosphoELM; PMID 17570479, 20974803, 22424619, 23856904, 26279575, 28963527, 29423120, 30332964]; MAPK13 [PhosphoSite, Sparser; PMID 27404485, 27768885, 34930105]; MAP3K3 [REACH, SIGNOR, Sparser; PMID 26279575, 32708719]; CCNB1 [SIGNOR; PMID 20974803]
- Phosphorylation at Ser272 by CDK1 [HPRD, PhosphoSite, REACH, SIGNOR, Sparser, phosphoELM; PMID 20974803, 22424619, 23856904, 26279575, 28963527, 29423120, 30332964]; CCNB1 [HPRD, PhosphoSite, REACH, SIGNOR, Sparser, phosphoELM; PMID 20974803, 22424619, 23856904, 26279575, 28963527, 29423120, 30332964]; MAPK13 [PhosphoSite, Sparser; PMID 27404485, 27768885, 32799865, 34930105]; MAP3K3 [REACH, SIGNOR, Sparser; PMID 26279575, 32708719]
- Phosphorylation at Ser294 by PRKAA1 [PhosphoSite]
- Phosphorylation at Ser349 by PRKCD [PhosphoSite, REACH, Sparser; PMID 28846113, 30332964, 33875681]; CSNK1A1 [PhosphoSite, SIGNOR; PMID 37723657]
- Phosphorylation at Ser366 by TBK1 [PhosphoSite, REACH, Sparser; PMID 31810986, 33142830]
- Phosphorylation at Ser403 by TBK1 [PhosphoSite, REACH, RLIMS-P, SIGNOR, Sparser; PMID 22921120, 24818040, 25040165, 25723488, 25972374, 27005665, 27156075, 27404485, 27545679, 27846364, 28871090, 29251796, 29718959, 29930914, 29973599, 30223576, 30332964, 30939964, 31744366, 32175328, 32272761, 33691134, 34026282, 34226595]; ULK1 [REACH, RLIMS-P, SIGNOR, Sparser; PMID 25040165, 25723488, 26101267, 26117325, 27187479, 27404485, 30332964, 32272761]; CSNK2A1 [PhosphoSite]
- Phosphorylation at Tyr433 by EGFR [PhosphoSite, SIGNOR; PMID 31931029]
- Binding partners, no direction known: AJUBA [BioGRID, InnateDB, Lit-BM-17; PMID 34735553, 15870274]; CDC37 [HINT, HuRI, IntAct, Lit-BM-17; PMID 20562859, 21900206, 32296183, 24189400]; CSNK2A1 [BioGRID, HINT; PMID 27846364, 22017874]; CYLD [KEGG, NetPath; PMID 18382763]; DAZAP2 [HuRI, IntAct; PMID 21900206, 32296183]; ERCC2 [InnateDB, SPIKE; PMID 8652557, 16189514]; GABARAP [ELM, HINT, HuRI, InnateDB, IntAct, KEGG, NRF2ome, SPIKE; PMID 31053714, 17580304, 19250911, 20452972, 20562859, 23878278, 24668264, 29426817, 31625269, 37219487, 23022382, 32296183, 33436498]; HEBP1 [KEGG]; HSPB1 [BioGRID, Lit-BM-17; PMID 30669930, 25277244]; HTT [HINT, IntAct; PMID 20417604, 25686248, 26637326]; KLF2 [KEGG]; MALT1 [HPRD, InnateDB, SPIKE; PMID 16874300]; MAP1LC3C [ELM, HINT, InnateDB, IntAct, SPIKE; PMID 31053714, 19250911, 20562859, 24668264, 29426817, 37219487, 23022382, 33436498, 34799561]; MAPK1 [HINT, InnateDB; PMID 16517408, 18296712]; MAPK3 [HINT, InnateDB; PMID 16517408, 20154642]; MAPT [HINT, InnateDB; PMID 15953362, 25686248]; NGFR [InnateDB, Wang; PMID 11244088]; NIPSNAP1 [HINT, IntAct; PMID 20562859, 35271311]; RAD23A [HPRD, InnateDB, IntAct, SPIKE; PMID 16189514, 31515488, 16713569]; RAD54L2 [HINT, Lit-BM-17; PMID 20562859, 26412716]; RNF168 [BioGRID, HINT; PMID 35224690, 27345151, 36331508]; RPS27A [DIP, DOMINO, InnateDB, SPIKE; PMID 16007098, 17389358, 25686248, 19427866, 12857745, 19427028]; SMAD1 [HPRD, InnateDB; PMID 15761153]; SMAD2 [HPRD, InnateDB; PMID 15761153]; SMAD3 [HPRD, InnateDB, Lit-BM-17; PMID 15761153, 21988832]; SMAD4 [HPRD, InnateDB; PMID 15761153]; SMURF1 [HPRD, InnateDB; PMID 15761153]; SPRED2 [HINT, InnateDB; PMID 19822672, 30771306]; [this gene product] [BioGRID, HINT, HPRD, HuRI, InnateDB, IntAct, Lit-BM-17, NetPath; PMID 21220506, 28359760, 12813044, 12887891, 15802564, 16861740, 19931284, 20562859, 21517082, 24369353, 24642144, 25686248, 25723488, 25921531, 26075355, 26187466, 26902585, 26942676, 30120248, 30349045, 31375263, 31434890, 31600867, 31857589, 31919097, 31974402, 35640615, 36179399, 16169070, 21900206, 25416956, 32296183, 23989536, 25311206, 26413874, 10747026, 18382763]; SYNE3 [HPRD, SPIKE; PMID 16169070]
- Binding partners, no direction known: TNFRSF1A [InnateDB, Wang; PMID 10356400]; TOE1 [HPRD, SPIKE; PMID 16169070]; TRADD [InnateDB, Wang; PMID 10356400]; TRAF2 [KEGG, Wang]; TRIM63 [HINT, Lit-BM-17, SPIKE; PMID 15802564, 18157088]; TUBB [HINT, IntAct; PMID 33961781, 32814053]; UBA52 [DIP, DOMINO, HINT, HPRD; PMID 16007098, 17389358, 25686248, 19427866, 12857745, 8702753]; UBB [DIP, DOMINO, HPRD; PMID 16007098, 17389358, 25686248, 19427866, 8702753]; UBC [BioGRID, DIP, DOMINO, HINT, InnateDB, IntAct, Lit-BM-17, SPIKE; PMID 12857745, 15176995, 25494214, 29147513, 37818680, 16007098, 17389358, 25686248, 19427866, 15340068, 16691492, 18083707, 19250911, 19285159, 19850743, 19931284, 21903097, 23314748, 23649778, 24642144, 25042851, 25311206, 25723488, 25969509, 26413874, 27158844, 28190767, 28322253, 29966650, 30659753, 31699778, 31857589, 33665565, 34329467, 35366418, 8702753, 21900206, 17550899, 19049332, 22017874, 22674379, 23989536, 26043024]

Intercellular roles and location: intracellular
SIGNOR pathways: Autophagy
NetPath pathways: Brain-derived neurotrophic factor (BDNF); Interleukin-1 (IL-1); Receptor activator of nuclear factor kappa-B ligand (RANKL)
SignaLink pathways: Receptor tyrosine kinase

Target: SQSTM1
Identifier: Q13501
Protein name: Sequestosome-1